glyoxylate cycle

Organism: Arabidopsis thaliana
Source: AraCyc PMN 17

Identifier: GLYOXYLATE-BYPASS
Pathway class: Generation of Precursor Metabolite and Energy
Part of: superpathway of glyoxylate cycle and fatty acid degradation
Linked pathways: (S)-malate -> glycolate and glyoxylate degradation II
References: PMID 11173291, 13430766, 627278

Summary:
Supporting evidence for this pathway in Arabidopsis thaliana col: Enzyme(s) that catalyzes one or more of the key reactions in this pathway were predicted in Arabidopsis thaliana col. Summary from MetaCyc: The glyoxylate cycle is a sequence of anaplerotic reactions (reactions that form metabolic intermediates for biosynthesis) that enables an organism to use substrates that enter central carbon metabolism at the level of acetyl-CoA as the sole carbon source. Such substrates include fatty acids, alcohols, and esters (often the products of fermentation), as well as waxes, alkenes, and methylated compounds. The pathway does not occur in vertebrates, but it is found in plants and certain bacteria, fungi, and invertebrates. The pathway is essentially a modified version of the TCA cycle I (prokaryotic) that bypasses those steps in the cycle that lead to a loss of CO2. Acetyl-CoA enters the cycle at two steps, but no carbon escapes it in the form of CO2. The glyoxylate cycle uses a two-step bypass. One key enzyme, isocitrate lyase (EC 4.1.3.1), converts D-threo-isocitrate to form succinate and glyoxylate. A second key enzyme, malate synthase (EC 2.3.3.9), condenses glyoxylate and a second molecule of acetyl-CoA to form (S)-malate. The subsequent oxidation of malate regenerates the initial acetyl-CoA acceptor molecule of the TCA cycle, oxaloacetate. Thus, the succinate that was formed by isocitrate lyase (EC 4.1.3.1) can be withdrawn from the cycle and used for cell carbon biosynthesis. The pathway was originally discovered in bacteria [PMID 13430766], but later was found to operate in some eukaryotic organisms as well. In plants the cycle is invovled in the metabolism of storage oils during germination of seeds. The cycle also operates in developing eggs of nematodes, where it converts triacylglycerols to carbohydrates [PMID 627278]. In Escherichia coli the pathway is active when growth on 2 carbon compounds requires conservation of 4 carbon TCA intermediates. Two acetyl-CoA are taken up per turn. The glyoxylate cycle is repressed during growth on glucose and induced by growth on acetate [PMID 2512996, 6378912, 6389540, 6329757]. It should be noted that some organisms possess alternative pathways that convert acetyl-CoA to 4 carbon biosynthetic intermediates, such as the ethylmalonyl-CoA pathway and the methylaspartate cycle.

Reactions in order:
1. acetyl-CoA + H2O + oxaloacetate => citrate + coenzyme A + H+ (EC 2.3.3.3, 2.3.3.16, 2.3.3.1)
   enzyme: citrate (Re)-synthase, encoded by AT3G60100, AT2G11270
   enzyme: citrate synthase, encoded by AT3G58750; located in peroxisome
   enzyme: citrate synthase, encoded by AT2G42790; located in peroxisome; evidence: PMID 15923350. Note: Based on its peroxisomal localization and the phenotype of mutant plants, this protein is believed to function in fatty acid oxidation and not in the TCA cycle or glyoxylate metabolism [PMID 15923350].
   enzyme: Citrate synthase 1, peroxisomal, encoded by AT3G58740; evidence: PMID 15923350. Note: This protein is believed to reside in the peroxisome where it may participate in fatty acid oxidation rather than the TCA cycle or glyoxylate metabolism [PMID 15923350].
   enzyme: citrate synthase, encoded by AT2G44350; located in mitochondrion; evidence: PMID 2491664, 10427772, 15157177, 18210371. Note: The mitochondrial isoform of citrate synthase is an important enzyme in the TCA cycle. It can also play a role in producing citrate for extrusion from the roots where it can help to improve phosphate uptake [PMID 2491664, 10427772]. Following the original cloning of the cDNA for this gene [PMID 2491664], it was overexpressed in cultured Daucus carota (carrot) cells. Increased citrate synthase activity was observed in cells expressing the citrate synthase gene compared to wild-type cells and cells transformed with a vector control [PMID 10427772]. In these experiments, the specific activity of the Arabidopsis enzyme could not be measured separately from the endogenous carrot mitochondrial citrate synthase. But, in a cell culture expressing a high level of the Arabidopsis cDNA, the citrate synthase activity was 0.24 μmol (mg protein)-1 min^-1 compared to 0.12 μmol (mg protein)-1 min^-1 in the wild type cells [PMID 10427772]. Proteomic experiments in Arabidopsis have demonstrated that this enzyme localizes in the mitochondria as would be expected for a TCA cycle participant [PMID 10427772, 11743115, 14671022]. However there is some evidence that it is associated with the cell wall fraction [PMID 15157177] and could possibly be secreted [PMID 18210371]. This might have interesting implications for rhizosphere organic acid excretion and phosphate uptake.
   follows step 6
2. citrate <=> cis-aconitate + H2O (EC 4.2.1.3)
   enzyme: aconitase, encoded by ACO1 (AT4G35830); evidence: PMID 17013749. Note: ACO1 is an aconitase that can catalyze the conversion of citrate to D-threo-isocitrate through a cis-aconitate intermediate, based on the phenotype of reduced aconitase activity in an aco1 mutant [PMID 17013749]. ACO1 may participate in the TCA cycle and other primary metabolic pathways and it is believed to accumulate in the mitochondria and the cytosol [PMID 17013749]. Interestingly, ACO1 can specifically bind to the 5' UTR of CSD2, which encodes a superoxide dismutase, in vitro and can affect the levels of CSD2 transcript accumulation in vivo. Either through this mechanism or other undiscovered mechanisms, ACO1 appears to play a role in the response to oxidative stress in Arabidopsis thaliana [PMID 17013749].
   enzyme: aconitase, encoded by ACO3 (AT2G05710); evidence: PMID 17013749. Note: ACO3 is an aconitase that can catalyze the conversion of citrate to D-threo-isocitrate through a cis-aconitate intermediate, based on the phenotype of reduced aconitase activity in an aco3 mutant [PMID 17013749]. ACO3 may participate in the TCA cycle and other primary metabolic pathways and it is believed to accumulate in the mitochondria and the cytosol [PMID 17013749]. aco3 mutants have an elevated level of transcripts for CSD2, which encodes a superoxide dismutase, and show enhanced tolerance to oxidative stress. Interestingly, one member of the aconitase family, ACO1, was shown to specifically bind to the 5' UTR of CSD2 in vitro [PMID 17013749].
   enzyme: aconitase, encoded by ACO2 (AT4G26970); evidence: PMID 17013749. Note: ACO2 is an aconitase that can catalyze the conversion of citrate to D-threo-isocitrate through a cis-aconitate intermediate, based on the phenotype of reduced aconitase activity in an aco2 mutant [PMID 17013749]. ACO2 may participate in the TCA cycle and other primary metabolic pathways and it is believed to accumulate in the mitochondria and the cytosol [PMID 17013749]. aco2 mutants have an elevated level of transcripts for CSD2, which encodes a superoxide dismutase, and show enhanced tolerance to oxidative stress. Interestingly, one member of the aconitase family, ACO1, was shown to specifically bind to the 5' UTR of CSD2 in vitro [PMID 17013749].
3. cis-aconitate + H2O <=> D-threo-isocitrate (EC 4.2.1.3)
   enzyme: aconitase, encoded by ACO1 (AT4G35830); evidence: PMID 17013749. Note: ACO1 is an aconitase that can catalyze the conversion of citrate to D-threo-isocitrate through a cis-aconitate intermediate, based on the phenotype of reduced aconitase activity in an aco1 mutant [PMID 17013749]. ACO1 may participate in the TCA cycle and other primary metabolic pathways and it is believed to accumulate in the mitochondria and the cytosol [PMID 17013749]. Interestingly, ACO1 can specifically bind to the 5' UTR of CSD2, which encodes a superoxide dismutase, in vitro and can affect the levels of CSD2 transcript accumulation in vivo. Either through this mechanism or other undiscovered mechanisms, ACO1 appears to play a role in the response to oxidative stress in Arabidopsis thaliana [PMID 17013749].
   enzyme: aconitase, encoded by ACO3 (AT2G05710); evidence: PMID 17013749. Note: ACO3 is an aconitase that can catalyze the conversion of citrate to D-threo-isocitrate through a cis-aconitate intermediate, based on the phenotype of reduced aconitase activity in an aco3 mutant [PMID 17013749]. ACO3 may participate in the TCA cycle and other primary metabolic pathways and it is believed to accumulate in the mitochondria and the cytosol [PMID 17013749]. aco3 mutants have an elevated level of transcripts for CSD2, which encodes a superoxide dismutase, and show enhanced tolerance to oxidative stress. Interestingly, one member of the aconitase family, ACO1, was shown to specifically bind to the 5' UTR of CSD2 in vitro [PMID 17013749].
   enzyme: aconitase, encoded by ACO2 (AT4G26970); evidence: PMID 17013749. Note: ACO2 is an aconitase that can catalyze the conversion of citrate to D-threo-isocitrate through a cis-aconitate intermediate, based on the phenotype of reduced aconitase activity in an aco2 mutant [PMID 17013749]. ACO2 may participate in the TCA cycle and other primary metabolic pathways and it is believed to accumulate in the mitochondria and the cytosol [PMID 17013749]. aco2 mutants have an elevated level of transcripts for CSD2, which encodes a superoxide dismutase, and show enhanced tolerance to oxidative stress. Interestingly, one member of the aconitase family, ACO1, was shown to specifically bind to the 5' UTR of CSD2 in vitro [PMID 17013749].
4. D-threo-isocitrate <=> glyoxylate + succinate (EC 4.1.3.1)
   enzyme: isocitrate lyase, encoded by AT3G21720; evidence: PMID 10805817. Note: Isocitrate lyase and malate synthase are the two feature enzymes of glyoxylate cycle. Knock-out of isocitrate lyase in the icl mutant significantly reduced incorporation of C-14 from acetate to sugar. It indicates that glyoxylate cycle is essential for the net conversion of acetate to sugar[PMID 10805817].
5. acetyl-CoA + H2O + glyoxylate => H+ + (S)-malate + coenzyme A (EC 2.3.3.9)
   enzyme: malate synthase, encoded by MLS (AT5G03860); evidence: PMID 15272001. Note: Arabidopsis thaliana mutants defective in this gene were shown to lack malate synthase activity [PMID 15272001]. It was shown that, in the mutants, compared to the levels incorporated in wild type, 60% of 14C from radiolabeled acetate was incorporated into sugars and twice as much 14CO2 was released [PMID 15272001].
6. (S)-malate + NAD+ <=> oxaloacetate + NADH + H+ (EC 1.1.1.37)
   enzyme: (S)-malate dehydrogenase (NAD(+), oxaloacetate-forming), encoded by AT3G53910, AT5G43330
   enzyme: Malate dehydrogenase 1, cytoplasmic, encoded by c-NAD-MDH1 (AT1G04410); evidence: PMID 15923328
   enzyme: malate dehydrogenase, encoded by PMDH2 (AT5G09660); located in peroxisome; evidence: PMID 17376163. Note: The cDNA encoding a peroxisomal malate dehydrogenase (PMDH2) was identified and characterized in Arabidopsis thaliana. It could be demonstrated that the enzyme is involved in fatty acid β-oxidation through providing NAD to the enzymatic conversion of fatty acyl CoA to acetyl CoA. The enzyme does not participate directly in the glyoxylate cycle as previously discussed [PMID 17376163].
   enzyme: malate dehydrogenase (NAD), encoded by pNAD-MDH (AT3G47520); located in chloroplast; evidence: PMID 9774405. Note: The protein encoded by the Arabidopsis thaliana MDH gene was expressed in E. coli. Crude extracts were shown to have malate dehydrogenase activity [PMID 9774405]. The protein was shown to be found in chloroplasts [PMID 9774405].
   enzyme: malate dehydrogenase, encoded by pNAD-MDH (AT3G47520); located in chloroplast; evidence: PMID 9774405. Note: The protein encoded by the Arabidopsis thaliana MDH gene was expressed in E. coli. Crude extracts were shown to have malate dehydrogenase activity [PMID 9774405]. The protein was shown to be found in chloroplasts [PMID 9774405].
   enzyme: malate dehydrogenase, encoded by mMDH2 (AT3G15020); located in mitochondrion; evidence: PMID 20876337. Note: mMDH2 is one of two mitochondrial malate dehydrogenases in Arabidopsis thaliana. Although an mdh2-1 mutant does not have an obviously aberrant phenotype, an mmdh1-2 mmdh2-1 double mutant has lower levels of leaf malate dehydrogenase activity (40% reduction) compared to an mmdh1-2 mutant (30% reduction), suggesting that both mMDH1 and mMDH2 are active malate dehydrogenases in Arabidopsis [PMID 20876337]. The larger contribution of mMDH1 to the malate dehydrogenase activity is consistent with it being the major isoform found in mitochondria according to proteomic analyses [PMID 18385124, 11743115]. The exclusive mitochondrial localization of these two MDH family members is further supported by the observation thatmmdh1-2 mmdh2-1 double mutants have no detectable mitochondrial malate dehydrogenase activity [PMID 20876337]. They have several other abnormalities, such as slow growth, reduced mitochondrial oxidation, and reduced net carbon dioxide assimilation [PMID 20876337]. Some aspects of the mmdh1-2 mmdh2-1 double mutant's phenotype indicate that the mMDHs in Arabidopsis may act primarily on OAA to promote malate formation in vivo[PMID 20876337].
   enzyme: Malate dehydrogenase 3, cytoplasmic, encoded by c-NAD-MDH3 (AT5G56720); evidence: PMID 15923328, 18820081
   enzyme: malate dehydrogenase, encoded by mMDH1 (AT1G53240); located in mitochondrion; evidence: PMID 20876337. Note: mMDH1 is one of two mitochondrial malate dehydrogenases in Arabidopsis thaliana, based on a mutant analysis that shows a 30% reduction in total leaf malate dehydrogenase activity in mmdh1-2 mutants. In addition, an mmdh1-2 mmdh2-1 double mutant has 40% lower levels of leaf malate dehydrogenase activity suggesting that both mMDH1 and mMDH2 are active malate dehydrogenases in Arabidopsis [PMID 20876337]. The larger contribution of mMDH1 to the malate dehydrogenase activity is consistent with it being the major isoform found in mitochondria according to proteomic analyses [PMID 18385124, 11743115]. The activity of this enzyme was additionally demonstrated when reintroduction of 35S:mMDH1 into the double mutant restored whole leaf malate dehydrogenase activity [PMID 20876337]. The exclusive mitochondrial localization of these two MDH family members is further supported by the observation thatmmdh1-2 mmdh2-1 double mutants have no detectable mitochondrial malate dehydrogenase activity [PMID 20876337]. They have several other abnormalities, such as slow growth, reduced mitochondrial oxidation, and reduced net carbon dioxide assimilation [PMID 20876337]. Some aspects of the mmdh1-2 mmdh2-1 double mutant's phenotype indicate that the mMDHs in Arabidopsis may act primarily on OAA to promote malate formation in vivo[PMID 20876337].
   enzyme: malate dehydrogenase, encoded by PMDH1 (AT2G22780); located in peroxisome; evidence: PMID 17376163. Note: The cDNA encoding a peroxisomal malate dehydrogenase (PMDH1) was identified and characterized in Arabidopsis thaliana. It could be demonstrated that the enzyme is involved in fatty acid β-oxidation through providing NAD to the enzymatic conversion of fatty acyl CoA to acetyl CoA. The enzyme does not participate directly in the glyoxylate cycle as previously discussed [PMID 17376163].

Genes (23): CSY5, CSY2, AT2G11270, CSY3, CSY1, ATCS, ACO1, ACO3, ACO2, ICL, MLS, AT3G53910, c-NAD-MDH2, c-NAD-MDH1, PMDH2, MDH, mMDH2, c-NAD-MDH3, mMDH1, PMDH1, AT5G54950, cMDH, cyMDH
